One subsystem of iEC1344_C, a genome-scale metabolic model of Escherichia coli C: 9 reactions and 8 genes.
The model file names no subsystems; reactions are grouped by the subsystem or pathway that their identifiers have in BiGG, VMH, KEGG or MetaCyc, so a group may be only a fragment of its pathway.

1. Aminoacetone:oxygen oxidoreductase(deaminating)(flavin-containing), EC 1.4.3.4, 1.4.3.21, 1.4.3.6
   Aminoacetone + H2O + O2 -> Hydrogen peroxide + Methylglyoxal + Ammonium  (cytosol)

2. Aldose reductase (methylglyoxal), EC 1.1.1.-
   H+ + Methylglyoxal + NADPH -> Acetol cytosol + NADP+  (cytosol)
   Genes: DkgA [locus_1008] or DkgB [locus_4304] or YeaE [locus_2569] or Gpr [locus_998]

3. Glyoxalase III, EC 4.2.1.130
   H2O + Methylglyoxal -> H+ + D-Lactate  (cytosol)

4. D-Lactaldehyde:NAD+ 1-oxidoreductase, EC 1.1.1.79, 1.1.1.78
   H+ + Methylglyoxal + NADH -> D-Lactaldehyde + NAD+  (cytosol)
   Genes: GldA [locus_2080]

5. Lacaldehyde reductase (R-propane-1,2-diol forming), EC 1.1.1.77
   H+ + D-Lactaldehyde + NADH <-> (R)-Propane-1,2-diol + NAD+  (cytosol)

6. L-Lactaldehyde:NADP+ 1-oxidoreductase, EC 1.1.1.283, 1.2.1.49
   H+ + Methylglyoxal + NADPH -> L-Lactaldehyde + NADP+  (cytosol)

7. Lactoylglutathione lyase, EC 4.4.1.5
   Reduced glutathione + Methylglyoxal -> (R)-S-Lactoylglutathione  (cytosol)
   Genes: GloA [locus_1935]

8. Hydroxyacylglutathione hydrolase, EC 3.1.2.6
   H2O + (R)-S-Lactoylglutathione -> Reduced glutathione + H+ + D-Lactate  (cytosol)
   Genes: GloB [locus_4299]

9. Methylglyoxal synthase, EC 4.2.3.3
   Dihydroxyacetone phosphate -> Methylglyoxal + Phosphate  (cytosol)
   Genes: MgsA [locus_309]

Subsystem: Methylglyoxal Metabolism